A biochemical reaction

Equation
Benzoin <=> 2 Benzaldehyde

Compounds
- Benzaldehyde (C00261, C7H6O)
- Benzoin (C01408, C14H12O2)

Substrate-product pairs
- Benzaldehyde / Benzoin (RC00906)
- Benzaldehyde / Benzoin (RC02327)

The reaction described above: 2-hydroxy-1,2-diphenylethanone benzaldehyde-lyase (benzaldehyde-forming)
KEGG reaction R00027

Enzymes
- benzoin aldolase (EC 4.1.2.38)

Cross-references
- RHEA: 21463
